Reaction: 16,17-Didehydropregnenolone (MNXM734340) + H2O (WATER) = 16alpha-Hydroxypregnenolone (MNXM734375)
Mass and charge balanced.
Compounds:
- 16,17-Didehydropregnenolone (MNXM734340; keggC:C06392), C21H30O2, charge 0, SMILES CC(=O)C1=CCC2[C@@H]3CC=C4C[C@@H](O)CC[C@]4(C)[C@H]3CC[C@]12C
- H2O (WATER; mnx:WATER), H2O, charge 0, SMILES [H]O[H]
- 16alpha-Hydroxypregnenolone (MNXM734375; keggC:C06390), C21H32O3, charge 0, SMILES CC(=O)[C@H]1[C@H](O)CC2[C@@H]3CC=C4C[C@@H](O)CC[C@]4(C)[C@H]3CC[C@@]21C

The same reaction in each source database:
- KEGG: 16alpha-Hydroxypregnenolone <=> 16,17-Didehydropregnenolone + H2O
- ModelSEED: 16-alpha-Hydroxypregnenolone = H2O + 16,17-Didehydropregnenolone

Names: 16-alpha-hydroxypregnenolone hydro-lyase; 16-alpha-Hydroxypregnenolone hydro-lyase; R05174; 16alpha-hydroxyprogesterone dehydratase
EC numbers: 4.2.1.98 (16alpha-hydroxyprogesterone dehydratase)
Source identifiers: KEGG R05174, ModelSEED rxn03510
MetaNetX MNXR109375
